7alpha,26-dihydroxycholesterol (Homo sapiens): relations recorded in Recon X
These relations were computed from reaction records, so a cited paper may support only one of the underlying steps.

7alpha,26-dihydroxycholesterol is produced from 26-hydroxycholesterol [PMID 9802883, 10588945, 11067870, 11181760, 11454857].
7alpha,26-dihydroxycholesterol is used to produce 3beta,7alpha-Dihydroxy-5-cholestenoate [PMID 9660774].